Glutaminolysis and Cancer
Source: PathBank, through Pathway Commons. Organism: Homo sapiens.
These relations were computed from reaction records, so a cited paper may support only one of the underlying steps.

Binary relations derived from the pathway's reactions:
- ACLY catalyses a step that precedes the step catalysed by GOT2; MDH1 [PMID 1371749, 2295639, 2775751, 3052244, 6625603, 9933076 and 12 more].
- ACO2 catalyses a step that precedes the step catalysed by ACLY; IDH3A, IDH3B, IDH3G [PMID 1052766, 1946331, 4336621, 10419470, 10601238, 14555658 and 8 more].
- CS catalyses a step that precedes the step catalysed by ACO2 [PMID 106132, 1052766, 1946331, 6824331, 9630632, 9792662 and 10 more]; DHTKD1 [PMID 2188967, 6824331, 9727038, 9792662, 9809442, 11752427 and 4 more]; DLAT [PMID 3174635, 6824331, 9045657, 9792662, 9809442, 16049940 and 3 more]; DLD [PMID 106132, 1429740, 1542694, 2188967, 2914958, 3174635 and 24 more]; DLST [PMID 106132, 1542694, 2188967, 6824331, 8076640, 9727038 and 12 more]; PDHA1, PDHB [PMID 3174635, 6824331, 9045657, 9792662, 9809442, 9933076 and 7 more]; SUCLG1, SUCLG2 [PMID 9765291, 9933076, 13783048, 16006620].
- DHTKD1 catalyses a step that precedes the step catalysed by SUCLG1, SUCLG2.
- DLAT catalyses a step that precedes the step catalysed by CS [PMID 3174635, 6824331, 9045657, 9792662, 9809442, 16049940 and 3 more].
- DLD catalyses a step that precedes the step catalysed by CS [PMID 3174635, 6824331, 9045657, 9792662, 9809442, 9933076 and 7 more]; SUCLG1 [PMID 1542694, 8076640, 9765290, 9765291, 10727444, 11477096 and 8 more]; SUCLG2 [PMID 1542694, 8076640, 9765290, 9765291, 10727444, 11477096 and 7 more].
- DLST catalyses a step that precedes the step catalysed by SUCLG1 [PMID 1542694, 8076640, 9765290, 9765291, 10727444, 11477096 and 8 more]; SUCLG2 [PMID 1542694, 8076640, 9765290, 9765291, 10727444, 11477096 and 7 more].
- FH catalyses a step that precedes the step catalysed by MDH1 [PMID 409634, 6625603, 9933076, 15565635]; SDHA, SDHB, SDHC, SDHD [PMID 6945861, 16774737, 17111171, 17111172].
- GLS2 catalyses a step that precedes the step catalysed by GLUD1 [PMID 429360, 3214421, 10620514, 11015561, 11903050, 12054821]; GOT2 [PMID 3214421, 4052435, 10620514, 11015561, 26902786, 31422819].
- GLUD1 catalyses a step that precedes the step catalysed by ACO2, DHTKD1, DLD, DLST, IDH2; GOT2 [PMID 429360, 4052435, 11903050, 12054821, 26902786, 31422819].
- GOT2 catalyses a step that precedes the step catalysed by ACO2 [PMID 754189, 1973834, 3346220, 6930651, 8087205, 15189131 and 1 more]; CS [PMID 106132, 6930651, 7460273, 9933076, 16006620]; DHTKD1, MDH1; DLD, DLST [PMID 754189, 1542694, 1973834, 3346220, 4052435, 6930651 and 7 more]; GLUD1 [PMID 429360, 4052435, 11903050, 12054821, 26902786, 31422819]; IDH2 [PMID 754189, 1973834, 3346220, 6930651, 8187868, 9866202 and 3 more].
- IDH2 catalyses a step that precedes the step catalysed by ACLY [PMID 1735445, 1988962, 2295639, 2355017, 6361812, 7892212]; ACO2 [PMID 8087205, 8187868, 9866202, 10419470, 12234803, 16489927 and 2 more].
- Each of IDH3A, IDH3B, IDH3G catalyses a step that precedes the step catalysed by DHTKD1; DLD, DLST [PMID 1542694, 4336621, 10601238, 11477096, 14555658, 16737955 and 8 more]; GOT2 [PMID 754189, 1973834, 3346220, 4336621, 6930651, 7460273 and 12 more].
- LDHA catalyses a step that precedes the step catalysed by MDH1, MPC1; PC [PMID 6548474, 9927705, 15987839]; SLC16A1 [PMID 1996957, 2440048, 3435492, 11276087, 11377399, 15917240 and 3 more].
- MDH1 catalyses a step that precedes the step catalysed by CS, GOT2, LDHA; FH [PMID 9933076, 15565635]; ME1 [PMID 1935931, 1993674, 2775751, 3052244, 6625603, 7757881 and 10 more].
- ME1 catalyses a step that precedes the step catalysed by LDHA [PMID 1935931, 1993674, 1996957, 2440048, 3435492, 7757881 and 12 more]; MDH1, MPC1; PC [PMID 1993674, 6548474].
- MPC1 catalyses a step that precedes the step catalysed by DLAT, DLD, PDHA1, PDHB [PMID 4822737, 11945601, 12651851, 21908116, 22628558, 25748677 and 5 more]; PC [PMID 4822737, 4826475, 9585002, 9597748, 10229653, 11945601 and 14 more].
- Each of MYCBP, SLC1A4 catalyses a step that precedes the step catalysed by GLS2.
- PC catalyses a step that precedes the step catalysed by CS [PMID 106132, 4826475, 6548474, 6824331, 9585002, 9597748 and 13 more]; GOT2 [PMID 4052435, 4826475, 6548474, 6930651, 9585002, 10229653 and 10 more]; MDH1.
- Each of PDHA1, PDHB catalyses a step that precedes the step catalysed by CS [PMID 3174635, 6824331, 9045657, 9792662, 9809442, 9933076 and 7 more].
- Each of SDHA, SDHB, SDHC, SDHD catalyses a step that precedes the step catalysed by FH [PMID 6945861, 8200987, 8682198, 14249115, 14946179, 15652751 and 15 more]; SUCLG1, SUCLG2 [PMID 6945861, 9765291].
- SLC38A5 catalyses a step that precedes the step catalysed by GLS2 [PMID 17267261].
- SLC7A7 catalyses a step that precedes the step catalysed by SLC1A5 [PMID 11546643, 14530974, 14770310, 18195088].
- SUCLG1 catalyses a step that precedes the step catalysed by DHTKD1 [PMID 2188967, 9727038, 9765290, 9765291, 10727444, 11752427 and 6 more]; DLAT [PMID 3174635, 9045657, 9765290, 9765291, 10727444, 13181903 and 5 more]; DLD [PMID 1429740, 1542694, 2188967, 2914958, 3174635, 7918575 and 23 more]; DLST [PMID 1542694, 2188967, 8076640, 9727038, 9765290, 9765291 and 13 more]; PDHA1, PDHB [PMID 3174635, 9045657, 9765290, 9765291, 10727444, 12372595 and 8 more]; SDHA, SDHB, SDHC, SDHD [PMID 6945861, 8682198, 9765290, 9765291, 10727444, 13181903 and 17 more].
- SUCLG2 catalyses a step that precedes the step catalysed by DHTKD1 [PMID 2188967, 9727038, 9765290, 9765291, 10727444, 11752427 and 5 more]; DLAT [PMID 3174635, 9045657, 9765290, 9765291, 10727444, 13181903 and 4 more]; DLD [PMID 1429740, 1542694, 2188967, 2914958, 3174635, 7918575 and 22 more]; DLST [PMID 1542694, 2188967, 8076640, 9727038, 9765290, 9765291 and 12 more]; PDHA1, PDHB [PMID 3174635, 9045657, 9765290, 9765291, 10727444, 12372595 and 7 more]; SDHA, SDHB, SDHC, SDHD [PMID 6945861, 8682198, 9765290, 9765291, 10727444, 13181903 and 16 more].
- QH2 is consumed under control of SDHA, SDHB, SDHC, SDHD.
- Coenzyme A is consumed under control of ACLY, DHTKD1, DLAT, DLD, DLST, PDHA1, PDHB, SUCLG1, SUCLG2.
- acetyl-CoA is consumed under control of CS.
- Each of hydron, NAD(+), NADH is consumed under control of MDH1.
- succinyl-CoA is consumed under control of SUCLG1, SUCLG2.
- ATP is consumed under control of ACLY, PC.
- succinic acid is consumed under control of SDHA, SDHB, SDHC, SDHD, SUCLG1, SUCLG2.
- L-glutamic acid is consumed under control of GLUD1, GOT2.
- FAD is consumed under control of SDHA, SDHB, SDHC, SDHD [PMID 6945861].
- carbon dioxide is consumed under control of ACO2, IDH2.
- hydrogencarbonate is consumed under control of PC [PMID 4826475, 6548474, 9585002, 9597748, 10229653, 12437512 and 4 more].
- fumaric acid is consumed under control of FH, SDHA, SDHB, SDHC, SDHD.
- L-glutamine is consumed under control of GLS2.
- oxaloacetic acid is consumed under control of CS, GOT2, MDH1.
- citric acid is consumed under control of ACLY [PMID 1371749, 22102020, 23932781, 24286864, 33917812, 36581208 and 1 more]; ACO2.
- (S)-malic acid is consumed under control of FH, MDH1, ME1.
- isocitric acid is consumed under control of ACO2, IDH3A, IDH3B, IDH3G.
- 2-oxoglutaric acid is consumed under control of ACO2, DHTKD1, DLD, DLST, IDH2.
- cis-aconitic acid is consumed under control of ACO2.
- pyruvic acid is consumed under control of DLAT, DLD, LDHA, PC, PDHA1, PDHB.
- coenzyme Q10 is consumed under control of SDHA, SDHB, SDHC, SDHD [PMID 8682198, 14249115, 14946179, 15652751, 15987702, 16143825 and 7 more].
- QH2 is used to produce FAD, coenzyme Q10, succinic acid.
- Coenzyme A is used to produce ADP, acetyl-CoA, oxaloacetic acid, succinyl-CoA.
- acetyl-CoA is used to produce Coenzyme A, citric acid.
- Each of hydron, NADH is used to produce (S)-malic acid, NAD(+).
- succinyl-CoA is used to produce Coenzyme A, succinic acid.
- ATP is used to produce ADP, acetyl-CoA, oxaloacetic acid, phosphate(3-).
- succinic acid is used to produce QH2, fumaric acid, succinyl-CoA.
- NAD(+) is used to produce NADH, hydron, oxaloacetic acid.
- L-glutamic acid is used to produce 2-oxoglutaric acid, L-alanine, L-aspartic acid.
- Each of FAD, coenzyme Q10 is used to produce QH2, fumaric acid.
- carbon dioxide is used to produce citric acid.
- hydrogencarbonate is used to produce ADP, oxaloacetic acid, phosphate(3-).
- fumaric acid is used to produce (S)-malic acid, FAD, coenzyme Q10, succinic acid.
- L-glutamine is used to produce L-glutamic acid, ammonia.
- oxaloacetic acid is used to produce (S)-malic acid, 2-oxoglutaric acid, Coenzyme A, L-aspartic acid, NAD(+), citric acid.
- citric acid is used to produce ADP, acetyl-CoA, cis-aconitic acid, oxaloacetic acid.
- (S)-malic acid is used to produce NADH, fumaric acid, hydron, oxaloacetic acid, pyruvic acid.
- isocitric acid is used to produce 2-oxoglutaric acid, cis-aconitic acid.
- 2-oxoglutaric acid is used to produce citric acid, succinyl-CoA.
- cis-aconitic acid is used to produce citric acid, isocitric acid.
- pyruvic acid is used to produce (S)-lactic acid, 2-oxoglutaric acid, ADP, L-alanine, acetyl-CoA, oxaloacetic acid, phosphate(3-).
- ACLY controls production of ADP, acetyl-CoA, oxaloacetic acid.
- ACO2 controls production of cis-aconitic acid, citric acid, isocitric acid.
- CS controls production of Coenzyme A, citric acid.
- Each of DHTKD1, DLST controls production of succinyl-CoA.
- Each of DLAT, PDHA1, PDHB controls production of acetyl-CoA.
- DLD controls production of acetyl-CoA, succinyl-CoA.
- FH controls production of (S)-malic acid, fumaric acid.
- GLS2 controls production of L-glutamic acid; ammonia [PMID 17267261].
- Each of GLUD1, IDH3A, IDH3B, IDH3G controls production of 2-oxoglutaric acid.
- GOT2 controls production of 2-oxoglutaric acid, L-aspartic acid.
- IDH2 controls production of citric acid.
- LDHA controls production of (S)-lactic acid.
- MDH1 controls production of (S)-malic acid, NAD(+), NADH, hydron, oxaloacetic acid.
- ME1 controls production of pyruvic acid.
- PC controls production of ADP, oxaloacetic acid, phosphate(3-).
- Each of SDHA, SDHB, SDHC, SDHD controls production of QH2, coenzyme Q10, fumaric acid, succinic acid; FAD [PMID 6945861].
- Each of SUCLG1, SUCLG2 controls production of Coenzyme A, succinic acid, succinyl-CoA.
- QH2 reacts with fumaric acid.
- Coenzyme A reacts with 2-oxoglutaric acid, ATP, citric acid, pyruvic acid, succinic acid.
- Each of acetyl-CoA, NADH reacts with oxaloacetic acid.
- hydron reacts with NADH, oxaloacetic acid.
- succinyl-CoA reacts with phosphate(3-).
- ATP reacts with citric acid, hydrogencarbonate, pyruvic acid.
- succinic acid reacts with FAD, coenzyme Q10.
- NAD(+) reacts with (S)-malic acid.
- L-glutamic acid reacts with oxaloacetic acid, pyruvic acid.
- FAD reacts with coenzyme Q10.
- carbon dioxide reacts with 2-oxoglutaric acid.
- hydrogencarbonate reacts with pyruvic acid.
- MPC1 controls transport of the chemical pyruvic acid.
- Each of MYCBP, SLC1A4 controls transport of the chemical L-glutamine.
- SLC16A1 controls transport of the chemical (S)-lactic acid.
- SLC1A5 controls transport of the chemical L-glutamine [PMID 14530974].
- SLC38A5 controls transport of the chemical L-glutamine [PMID 10823827, 12845534].
- SLC7A7 controls transport of the chemical L-glutamine, L-leucine [PMID 11546643, 18195088].
- Found in complexes with one another: DLAT, DLD, PDHA1, PDHB [PMID 11752427, 11795479, 14681455, 16436377, 19081061, 19240034 and 2 more].
- Found in complexes with one another: DHTKD1, DLD, DLST [PMID 29211711].
- Found in complexes with one another: SDHA, SDHB, SDHC, SDHD [PMID 11803021, 14681455, 30030361].
- Found in complexes with one another: IDH3A, IDH3B, IDH3G [PMID 14555658, 14681455, 28098230, 28139779].
- Found in complexes with one another: MYCBP, SLC1A4, SLC38A5.
- Found in complexes with one another: SUCLG1, SUCLG2 [PMID 14681455, 15234968, 32627745].

Genes (34): ACLY, ACO2, CS, DHTKD1, DLAT, DLD, DLST, FH, GLS2, GLUD1, GOT2, IDH2, IDH3A, IDH3B, IDH3G, LDHA, MDH1, ME1, MPC1, MYCBP, PC, PDHA1, PDHB, SDHA, SDHB, SDHC, SDHD, SLC16A1, SLC1A4, SLC1A5, SLC38A5, SLC7A7, SUCLG1, SUCLG2
Small molecules (30): (S)-lactic acid; (S)-malic acid; 2-oxoglutaric acid; ADP; ATP; Coenzyme A; FAD; L-alanine; L-aspartic acid; L-glutamic acid; L-glutamine; L-leucine; NAD(+); NADH; QH2; acetyl-CoA; ammonia; carbon dioxide; cis-aconitic acid; citric acid; coenzyme Q10; fumaric acid; hydrogencarbonate; hydron; isocitric acid; oxaloacetic acid; phosphate(3-); pyruvic acid; succinic acid; succinyl-CoA